Automatic matches of the figure's words to Homo sapiens gene names (unchecked): PHGDH, PSAT1, PSPH

Caption: Serine biosynthetic pathway. In vivo shRNA lethality screen and metabolomic profiling independently identified 3-phosphoglycerate dehydrogenase (PHGDH) to be essential in a subset of cancer cells that overexpress this enzyme. PHGDH plays a key role in serine biosynthesis, and cancer cells with high PHGDH activity might be addicted to this pathway for their viability. αKG, α-ketoglutarate; NADH, reduced nicotinamide adenine dinucleotide; PSAT1, phosphoserine aminotransferase 1; PSPH, phosphoserine phosphatase; TCA, tricarboxylic acid.
Paper: Cancer's sweet tooth for serine. Ji Luo. Breast Cancer Res. 2011;13(6):317-317. PMC3315682, F1
Pathway figure: Serine biosynthetic pathway
